PEX5L (Homo sapiens): relations recorded in Comparative Toxicogenomics Database
Gene-to-gene relations here were derived automatically, often by joining two papers through a shared chemical. They need not mean that one gene acts on the other.

PEX5L has its state changed by AQP7 [PMID 11972053, 32406909]; AQP9 [PMID 11972053, 19341753, 32406909]; AS3MT [PMID 28537708, 32406909]; CTSL [PMID 23968587, 32406909]; GSTO1 [PMID 16930657, 32406909]; PNP [PMID 12928150, 19248796, 32406909]; SLCO1B1 [PMID 16479312, 32406909].
PEX5L is affected by Resveratrol [PMID 23557933]; acrylamide [PMID 28959563, 32763439]; aflatoxin B1 [PMID 27153756]; aristolochic acid A [PMID 33212167]; arsenite(3-) [PMID 32406909]; benzo[a]pyrene [PMID 27901495, 32234424]; bis(2-ethylhexyl) phthalate [PMID 31163220]; bisphenol A [PMID 31601247]; entinostat [PMID 27188386]; formaldehyde [PMID 23649840]; fulvestrant [PMID 31601247]; kojic acid [PMID 16595896]; methyl methanesulfonate [PMID 23649840]; polychlorobiphenyl [PMID 21334430].
PEX5L is in a complex with G3BP1.